Data on one enzyme class from the literature (BRENDA)
Reaction: a (3R)-3-hydroxyacyl-[acyl-carrier protein] = a trans-2-enoyl-[acyl-carrier protein] + H2O

Natural substrates and products:
- 3-Hydroxyacyl-[acyl-carrier protein] derivatives, C6 to C12; Escherichia coli [Mizugaki 1968]
- (3R)-3-hydroxydecanoyl-[acyl-carrier protein] -> 2-decenoyl-[acyl-carrier protein] + H2O; Escherichia coli [Nguyen 2014]
- (3R)-3-hydroxydodecanoyl-[acyl-carrier protein] -> 2-dodecenoyl-[acyl-carrier protein] + H2O; Escherichia coli [Mizugaki 1968]

Substrates and products:
- no activity on C14- or C16-ACP derivatives; Escherichia coli [Mizugaki 1968]
- specific for 3-hydroxyacyl-[acyl-carrier protein] derivatives, C6 to C12, highest activity on C8 derivative; Escherichia coli [Mizugaki 1968]
- (3R)-3-hydroxybutyryl-[acyl-carrier protein] -> 2-butenoyl-[acyl-carrier protein] + H2O; Helianthus annuus [Gonzalez-Thuillier 2016]
- (3R)-3-hydroxydecanoyl-[acyl-carrier protein] -> 2-decenoyl-[acyl-carrier protein] + H2O; Escherichia coli [Mizugaki 1968]
- (3R)-3-hydroxyheptanoyl-[acyl-carrier protein] -> 2-heptenoyl-[acyl-carrier protein] + H2O; Escherichia coli [Mizugaki 1968]
- (3R)-3-hydroxyhexanoyl-[acyl-carrier protein] -> 2-hexenoyl-[acyl-carrier protein] + H2O; Escherichia coli [Mizugaki 1968]
- (3R)-3-hydroxynonanoyl-[acyl-carrier protein] -> 2-nonenoyl-[acyl-carrier protein] + H2O; Escherichia coli [Mizugaki 1968]
- (3R)-3-hydroxyoctanoyl-[acyl-carrier protein] -> 2-octenoyl-[acyl-carrier protein] + H2O (beta-hydroxyoctanoyl-ACP); Escherichia coli [Mizugaki 1968]
- (3R)-3-hydroxyundecanoyl-[acyl-carrier protein] -> 2-undecenoyl-[acyl-carrier protein] + H2O; Escherichia coli [Mizugaki 1968]
- 3-hydroxydecanoyl-N-acetylcysteamine -> ? + H2O (the N-acetylcysteamine group is structurally similar to the substrate binding end of the pantethine arm of acyl carrier proteins); Streptomyces coelicolor, Streptomyces coelicolor ATCC BAA-471 [Singh 2016]
- 3-hydroxyhexanoyl-N-acetylcysteamine -> ? + H2O (the N-acetylcysteamine group is structurally similar to the substrate binding end of the pantethine arm of acyl carrier proteins); Streptomyces coelicolor, Streptomyces coelicolor ATCC BAA-471 [Singh 2016]
- 3-hydroxyoctanoyl-N-acetylcysteamine -> ? + H2O (the N-acetylcysteamine group is structurally similar to the substrate binding end of the pantethine arm of acyl carrier proteins); Streptomyces coelicolor, Streptomyces coelicolor ATCC BAA-471 [Singh 2016]
- 5-methyl-3-hydroxyhexanoyl-N-acetylcysteamine -> ? + H2O (the N-acetylcysteamine group is structurally similar to the substrate binding end of the pantethine arm of acyl carrier proteins); Streptomyces coelicolor, Streptomyces coelicolor ATCC BAA-471 [Singh 2016]
- 6-methyl-3-hydroxyheptanoyl-N-acetylcysteamine -> ? + H2O (the N-acetylcysteamine group is structurally similar to the substrate binding end of the pantethine arm of acyl carrier proteins); Streptomyces coelicolor, Streptomyces coelicolor ATCC BAA-471 [Singh 2016]
- 7-methyl-3-hydroxyoctanoyl-N-acetylcysteamine -> ? + H2O (the N-acetylcysteamine group is structurally similar to the substrate binding end of the pantethine arm of acyl carrier proteins); Streptomyces coelicolor [Singh 2016]

Inhibitors (-):
- p-chloromercuribenzoate (inhibition at 0.1 mM); Escherichia coli [Mizugaki 1968]

KM:
- 0.0685 mM for (3R)-3-hydroxybutyryl-[acyl-carrier protein] (pH 6.8, temperature not specified in the publication, HaHAD1 wild-type protein); Helianthus annuus [Gonzalez-Thuillier 2016]
- 0.0823 mM for (3R)-3-hydroxybutyryl-[acyl-carrier protein] (pH 6.8, temperature not specified in the publication, HaHAD1 F166V mutant); Helianthus annuus [Gonzalez-Thuillier 2016]
- 0.09773 mM for (3R)-3-hydroxybutyryl-[acyl-carrier protein] (pH 6.8, temperature not specified in the publication, HaHAD2 wild-type protein); Helianthus annuus [Gonzalez-Thuillier 2016]

kcat/KM:
- 144 mM-1 s-1 for 7-methyl-3-hydroxyoctanoyl-N-acetylcysteamine (pH 7.2, 25°C); Streptomyces coelicolor [Singh 2016]
- 226 mM-1 s-1 for 3-hydroxydecanoyl-N-acetylcysteamine (pH 7.2, 25°C); Streptomyces coelicolor [Singh 2016]
- 363 mM-1 s-1 for 3-hydroxyoctanoyl-N-acetylcysteamine (pH 7.2, 25°C); Streptomyces coelicolor [Singh 2016]
- 484 mM-1 s-1 for 3-hydroxyhexanoyl-N-acetylcysteamine (pH 7.2, 25°C); Streptomyces coelicolor [Singh 2016]
- 522 mM-1 s-1 for 5-methyl-3-hydroxyhexanoyl-N-acetylcysteamine (pH 7.2, 25°C); Streptomyces coelicolor [Singh 2016]
- 527 mM-1 s-1 for 6-methyl-3-hydroxyheptanoyl-N-acetylcysteamine (pH 7.2, 25°C); Streptomyces coelicolor [Singh 2016]

Specific activity:
- 0.089 µmol/min/mg; Escherichia coli [Mizugaki 1968]

Function:
- metabolism (beta-hydroxyacyl-[acyl carrier protein (ACP)]-dehydratase is a component of the type II fatty acid synthase complex involved in de novo fatty acid biosynthesis in plants. Expression levels of HaHAD1 remains constant across most tissues suggest a housekeeping function); Helianthus annuus [Gonzalez-Thuillier 2016]
- metabolism (beta-hydroxyacyl-[acyl carrier protein (ACP)]-dehydratase is a component of the type II fatty acid synthase complex involved in de novo fatty acid biosynthesis in plants. Higher levels of HaHAD2 in the initial stages of seed development inferr its key role in seed storage fatty acid synthesis); Helianthus annuus [Gonzalez-Thuillier 2016]
- metabolism (the enzyme also processes intermediates in both fatty acid and undecylprodiginine biosynthetic processes. It is capable of utilizing various chain lengths of straight- and branched-chain 3-hydroxyacyl-N-acetyl cysteamine substrates. FabA does not discriminate between acyl carrier proteins from primary and secondary metabolism. It processes intermediates for both biosynthetic pathways); Streptomyces coelicolor [Singh 2016]
- metabolism (the enzyme catalyzes the third of the four iterative reactions that constitute the mitochondrial fatty acid synthase cycle); Arabidopsis thaliana [Guan 2017]

Expression:
- up-regulated (higher levels of HaHAD2 in the initial stages of seed development infer its key role in seed storage fatty acid synthesis); Helianthus annuus [Gonzalez-Thuillier 2016]

Localisation:
- mitochondrion; Arabidopsis thaliana [Guan 2017]

Source tissue:
- flower (high activity); Arabidopsis thaliana [Guan 2017]
- leaf (rosette); Arabidopsis thaliana [Guan 2017]
- root; Arabidopsis thaliana [Guan 2017]
- silique (low activity); Arabidopsis thaliana [Guan 2017]

Variants:
- F166V (the HaHAD1 F166V mutant protein has a Km for crotonyl-CoA of 0.823 mM and the Vmax 0.02161 mM/min*mg, indicatating that the mutant protein is more active with crotonyl-CoA than wild-type HaHAD1); Helianthus annuus [Gonzalez-Thuillier 2016]

Subunits:
- heterodimer (1 * 15000 + 1 * 20000, SDS-PAGE); Streptomyces coelicolor [Singh 2016]

pH optimum:
- 7.2 (assay at); Streptomyces coelicolor [Singh 2016]
- 8.5 (enzyme assay at); Escherichia coli [Mizugaki 1968]

Temperature optimum:
- 25 °C (assay at); Streptomyces coelicolor [Singh 2016]

pI:
- 5.67 (calculated from sequence); Helianthus annuus [Gonzalez-Thuillier 2016]

Thermal stability:
- 60-65 °C (20-30% loss of activity after 5 min); Escherichia coli [Mizugaki 1968]
- 70 °C (90% loss of activity after 5 min); Escherichia coli [Mizugaki 1968]

Crystal structure:
- sitting drop vapor diffusion method, using 10 mM sodium phosphate (pH 8.0), 350 mM sodium acetate, 1 M LiCl and 35% (w/v) PEG3350; Escherichia coli [Nguyen 2014]

Cloning:
- expressed in Escherichia coli BL21(DE3) cells; Escherichia coli [Nguyen 2014]
- expression in Escherichia coli; Helianthus annuus [Gonzalez-Thuillier 2016]
- expression in Escherichia coli as soluble N-terminal His6-tag proteins; Streptomyces coelicolor [Singh 2016]
- expression in yeast htd2 mutant; Arabidopsis thaliana [Guan 2017]

Purification:
- Ni-affinity column chromatography; Escherichia coli [Nguyen 2014]

Enzyme: EC 4.2.1.59: 3-hydroxyacyl-[acyl-carrier-protein] dehydratase.
Class: Lyases > Carbon-oxygen lyases > Hydro-lyases
Synonyms: 3-hydroxyacyl-ACP dehydratase, Beta-hydroxyoctanoyl-ACP-dehydrase, Beta-Hydroxyoctanoyl-acyl carrier protein dehydrase, D-3-Hydroxyoctanoyl-acyl carrier protein dehydratase, Dehydratase, beta-hydroxyoctanoyl thioester, Dehydratase, D-3-hydroxyoctanoyl-[acyl carrier protein], FabA, FabZ
BRENDA pathways: butanoate fermentation; lipid metabolism; palmitate biosynthesis; tryptophan metabolism
KEGG pathways: Butanoate metabolism; Fatty acid biosynthesis; Glyoxylate and dicarboxylate metabolism; Microbial metabolism in diverse environments
MetaCyc pathways: (5Z)-dodecenoate biosynthesis I; (5Z)-dodecenoate biosynthesis II; 8-amino-7-oxononanoate biosynthesis I; 8-amino-7-oxononanoate biosynthesis IV; acetyl-CoA fermentation to butanoate; anteiso-branched-chain fatty acid biosynthesis; cis-vaccenate biosynthesis; ethylmalonyl-CoA pathway; even iso-branched-chain fatty acid biosynthesis; fatty acid elongation -- saturated; gondoate biosynthesis (anaerobic); mycolate biosynthesis; octanoyl-[acyl-carrier protein] biosynthesis (mitochondria, yeast); odd iso-branched-chain fatty acid biosynthesis; oleate biosynthesis IV (anaerobic); palmitate biosynthesis II (type II fatty acid synthase); palmitate biosynthesis III; palmitoleate biosynthesis I (from (5Z)-dodec-5-enoate); stearate biosynthesis II (bacteria and plants); stearate biosynthesis IV; streptorubin B biosynthesis; tetradecanoate biosynthesis (mitochondria)
Protein:
- Escherichia coli [Mizugaki 1968]
- fabA (P0A6Q3); Escherichia coli [Nguyen 2014]
- HAAD1 (F2VYC9); Helianthus annuus [Gonzalez-Thuillier 2016]
- MTHD (Q9FJI2); Arabidopsis thaliana [Guan 2017]
- SCO4636 (Q9L0M4), SCO4637 (Q9L0M3) (Q9L0M4: UPF0336 protein SCO4636, Q9L0M3: uncharacterized protein SCO4637); Streptomyces coelicolor, Streptomyces coelicolor ATCC BAA-471 [Singh 2016]
Names used:
- 3-hydroxyacyl-ACP dehydratase; Escherichia coli, Streptomyces coelicolor [Nguyen 2014, Singh 2016]
- 3-hydroxyacyl-ACP dehydratase (component of the mitochondrial fatty acid synthase system); Arabidopsis thaliana [Guan 2017]
- AT5G60335; Arabidopsis thaliana [Guan 2017]
- beta-hydroxyacyl-[ACP] dehydratase; Helianthus annuus [Gonzalez-Thuillier 2016]
- FabA; Streptomyces coelicolor [Singh 2016]
- HaHAD1; Helianthus annuus [Gonzalez-Thuillier 2016]
- HaHAD2; Helianthus annuus [Gonzalez-Thuillier 2016]

References:
[Mizugaki 1968] Mizugaki, M.; Swindell, A.C.; Wakil, S.J. Intermediate- and long-chain beta-hydroxyacyl-ACP dehydratases from E. coli fatty acid synthetase (1968), Biochem. Biophys. Res. Commun., 33, 520-527.
[Nguyen 2014] Nguyen, C.; Haushalter, R.; Lee, D.; Markwick, P.; Bruegger, J.; Caldara-Festin, G.; Finzel, K.; Jackson, D.; Ishikawa, F.; O'Dowd, B.; McCammon, J.; Opella, S.; Tsai, S.; Burkart, M. Trapping the dynamic acyl carrier protein in fatty acid biosynthesis (2014), Nature, 505, 427-431.
[Singh 2016] Singh, R.; Reynolds, K.A. Identification and characterization of FabA from the type II fatty acid synthase of Streptomyces coelicolor (2016), J. Nat. Prod., 79, 240-243 .
[Guan 2017] Guan, X.; Okazaki, Y.; Lithio, A.; Li, L.; Zhao, X.; Jin, H.; Nettleton, D.; Saito, K.; Nikolau, B.J. Discovery and characterization of the 3-hydroxyacyl-ACP dehydratase component of the plant mitochondrial fatty acid synthase system (2017), Plant Physiol., 173, 2010-2028 .
[Gonzalez-Thuillier 2016] Gonzalez-Thuillier, I.; Venegas-Caleron, M.; Sanchez, R.; Garces, R.; von Wettstein-Knowles, P.; Martinez-Force, E. Sunflower (Helianthus annuus) fatty acid synthase complex beta-hydroxyacyl-[acyl carrier protein] dehydratase genes (2016), Planta, 243, 397-410 .